EC 4.2.3.184: 5-hydroxy-alpha-gurjunene synthase

Reaction catalysed:
- (2E,6E)-farnesyl diphosphate + H2O = 5-hydroxy-alpha-gurjunene + diphosphate
Comments:
- Isolated from the liverwort Marchantia polymorpha.
Class: Lyases (EC 4.-.-.-) > Carbon-oxygen lyases (EC 4.2.-.-) > Acting on phosphates (EC 4.2.3.-)
Rhea reactions: (2E,6E)-farnesyl diphosphate + H2O = 5-hydroxy-alpha-gurjunene + diphosphate (RHEA:54380)
Cofactors recorded on its proteins: Mg(2+) (1)
Pathways recorded on its proteins:
- Secondary metabolite biosynthesis; terpenoid biosynthesis (1)

Swiss-Prot proteins (1 in 1 organisms):
- Marchantia polymorpha (Common liverwort) (Marchantia aquatica): MTPSL4 (A0A1L5YKS7)
